A KEGG ortholog group

## Pathways
* Cell adhesion molecules (map04514)
* IgSF CAM signaling (map04517)

## Functional classification
* KEGG Orthology (KO) > Brite Hierarchies > Protein families: signaling and cellular processes > Cell adhesion molecules
* Cell adhesion molecules > Immunoglobulin superfamily > L1 family

Name of this ortholog: T-cell immunoreceptor with Ig and ITIM domains
KEGG ortholog K16350
Symbol: TIGIT

## Genes in model organisms
* Homo sapiens (human): TIGIT
* Mus musculus (house mouse): Tigit
* Rattus norvegicus (rat): Tigit

## References
* Yu X et al. The surface protein TIGIT suppresses T cell activation by promoting the generation of mature immunoregulatory dendritic cells. Nat Immunol 10:48-57 (2009) doi:10.1038/ni.1674
